MNXR188269: Myo-Inositol exchange

Reaction: myo-inositol (MNXM1105941) [side 1] = myo-inositol (MNXM1105941) [side 2]
Mass and charge balanced. Transport between compartments.

The same reaction in each source database:
- BiGG EX_inost_e (Myo-Inositol exchange): Myo-Inositol [model boundary] = Myo-Inositol [extracellular]
- BiGG INOST_Et (Myo-Inositol transport (transport mechanism unknown - evidence from biolog data)): Myo-Inositol [cytosol] = Myo-Inositol [extracellular]
- BiGG INSTtex (Inositol transport via diffusion (extracellular to periplasm)): Myo-Inositol [periplasm] = Myo-Inositol [extracellular]
- BiGG MYOIt_h (Myo-Inositol transport from chloroplast to the cytosol): Myo-Inositol [cytosol] = Myo-Inositol [chloroplast]
- BiGG MYOIt_m (Myo-Inositol transport from mitochondria to the cytosol): Myo-Inositol [cytosol] = Myo-Inositol [mitochondrion]
- BiGG r0826 (Transport reaction): Myo-Inositol [endoplasmic reticulum] = Myo-Inositol [cytosol]
- Rhea 32867: myo-inositol(out) = myo-inositol(in)
- ModelSEED rxn08755 (inositol transport via diffusion (extracellular to periplasm); INSTtex; TRANS-RXNBWI-115664.ce; inositol transport via diffusion): L-Inositol [inside] = L-Inositol [outside]
- ModelSEED rxn29918 (TRANS-RXNBWI-115664.ce; inositol transport via diffusion): L-Inositol [outside] = L-Inositol [inside]
- VMH INOSTtex: myo-inositol [extracellular] => myo-inositol [periplasm]
- VMH r0826: myo-inositol [cytosol] => myo-inositol [endoplasmic reticulum]
